NEU2 (Homo sapiens): relations recorded in Recon X
These relations were computed from reaction records, so a cited paper may support only one of the underlying steps.

NEU2 catalyses a step that follows the step catalysed by ENGASE [PMID 10191093, 12114544].
NEU2 catalyses a step that precedes the step catalysed by BCKDHB [PMID 10191093, 11522391, 12192086]; CMAS [PMID 9689047, 10191093]; SLC17A5 [PMID 2768261, 10191093, 10581036]; TMEM91 [PMID 10191093, 11522391, 12192086].
NEU2 controls production of N-acetylneuraminate [PMID 10191093, 15501818].